Organism: Saccharomyces cerevisiae S288C
Assembly: Heterodimer

Components:
1. PHO85 (Cyclin-dependent protein kinase PHO85, UniProt P17157), 1 copy
2. PCL5 (PHO85 cyclin-5, UniProt P38794), 1 copy

EC: 2.7.11.22
Rhea reactions: RHEA:17989, RHEA:46608
Evidence: physical interaction evidence used in manual assertion (ECO:0000353); intact:EBI-1150974

Complex: PCL5-PHO85 kinase complex
Complex Portal accession: CPX-1696
Also called: Pho85/Pcl5 complex; Pcl5-Pho85 complex; Pcl5/Pho85 complex; Pho85-Pcl5 complex

Cyclin-dependent protein kinase that positively controls degradation of transcription factor GCN4 (P03069) under favorable growth conditions. GCN4 is a master transcriptional regulator of amino acid and vitamin biosynthetic enzymes, whose expression is upregulated in response to amino acid starvation Phosphorylation of GCN4 is required for its degradation by the E3 ubiquitin ligase complex SCF-Cdc4 (CPX-3234). Amino acid starvation reduces PCL5-PHO85-associated GCN4 kinase activity and leads to stabilization of GCN4

Gene Ontology: cyclin-dependent protein kinase holoenzyme complex (GO:0000307); cyclin-dependent protein serine/threonine kinase activity (GO:0004693)